Reaction: S-adenosyl-L-homocysteine + an N2-methylguanine1516 in 16S rRNA + H(+) = S-adenosyl-L-methionine + a guanine1516 in 16S rRNA
Mass and charge balanced.
Compounds:
- S-adenosyl-L-homocysteine (MNXM1102167; chebi:57856), C14H20N6O5S, charge 0, SMILES NC1=NC=NC2=C1N=CN2[C@@H]1O[C@H](CSCC[C@H]([NH3+])C(=O)[O-])[C@@H](O)[C@H]1O
- an N2-methylguanine1516 in 16S rRNA (MNXM14041; metacycM:16S-rRNA-N2methylguanine1516), C11H13N5O11P2*2, charge -2, SMILES [*]OP(=O)([O-])OC[C@H]1O[C@@H](N2C=NC3=C2N=C(NC)NC3=O)[C@H](O)[C@@H]1OP(=O)([O-])O[*]
- H(+) (MNXM1; mnx:PROTON), H, charge 1, SMILES [H+]
- S-adenosyl-L-methionine (MNXM1363767; chebi:59789), C15H23N6O5S, charge 1, SMILES C[S+](CC[C@H]([NH3+])C(=O)[O-])C[C@H]1O[C@@H](N2C=NC3=C2N=CN=C3N)[C@H](O)[C@@H]1O
- a guanine1516 in 16S rRNA (MNXM14037; metacycM:16S-rRNA-guanine1516), C10H11N5O11P2*2, charge -2, SMILES [*]OP(=O)([O-])OC[C@H]1O[C@@H](N2C=NC3=C2N=C(N)NC3=O)[C@H](O)[C@@H]1OP(=O)([O-])O[*]

The same reaction in each source database:
- MetaCyc: S-adenosyl-L-methionine + a guanine1516 in 16S rRNA => an N2-methylguanine1516 in 16S rRNA + S-adenosyl-L-homocysteine + H+
- ModelSEED: S-Adenosyl-L-methionine + 16S-rRNA-guanine1516 = S-Adenosyl-homocysteine + H+ + 16S-rRNA-N2methylguanine1516

Names: 16S rRNA (guanine1516-N2)-methyltransferase; RXN0-6731.c; 16S rRNA (guanine(1516)-N(2))-methyltransferase
EC numbers: 2.1.1.242 (16S rRNA (guanine(1516)-N(2))-methyltransferase)
Source identifiers: MetaCyc RXN0-6731, ModelSEED rxn26455
MetaNetX MNXR123334
